Hippocampal Transcriptome-Wide Association Study Reveals Correlations Between Impaired Glutamatergic Synapse Pathway and Age-Related Hearing Loss in BXD-Recombinant Inbred Mice
Hippocampal Transcriptome-Wide Association Study Reveals Correlations Between Impaired Glutamatergic Synapse Pathway and Age-Related Hearing Loss in BXD-Recombinant Inbred Mice. Tingzhi Deng, et al. Front Neurosci. 2021;15:745668. PMC8636065, F7

ARHL associated Glutamatergic synapse pathway mapping. Glutamate released from presynaptic terminals acts through the activation of glutamate receptors located at the postsynaptic terminal. The interaction between glutamate and glutamate receptor favors the activation of several metabolic pathways. Glutamine is converted into glutamate by glutaminase. GLN, glutamine; GLS, Glutaminase; GLU, glutamate; Grm2, glutamate metabotropic receptor 2; Grm3, glutamate metabotropic receptor 3; Grm5, glutamate metabotropic receptor 5; Grm7, glutamate metabotropic receptor 7; Grm8, glutamate metabotropic receptor 8; Slc38a2, solute carrier family 38 member 2; Adrbk2, adrenergic, beta, receptor kinase 2; Adcy4, adenylate cyclase 4; NMDAR, N-methyl-D-aspartate receptor; KA, kainate receptors; AMPA, α-amino-3-hydroxy-5-methyl-4-isoxazolepropionic acid receptor; PSD-95, postsynaptic density protein 95; Shank3, SH3 and multiple ankyrin repeat domains 3; Grik1, glutamate ionotropic receptor kainate type subunit 1; Gria2, glutamate ionotropic receptor AMPA type subunit 2; Gria3, glutamate ionotropic receptor AMPA type subunit 3; Gria4, glutamate ionotropic receptor AMPA type subunit 4. The blue sphere indicates GLU, the purple sphere indicates GLN. Green indicates negative correlation with ABR, red indicates positive correlation with ABR. Gray indicates non-significant correlation with ABR.

Text mining of the figure suggests these Homo sapiens genes: SHANK3, GRM2, GRM3, SLC38A2, GLS, GRIK1, GRM7, GRM8, GRIA2, GRIA3, GRIA4, ADCY4, MAPK3, GRM5
Text mining of the figure suggests these Mus musculus genes: Shank3, Grm2, Grm3, Slc38a2, Gls, Grik1, Grm7, Grm8, Gria2, Gria3, Gria4, Adcy4, Mapk3, gs, Gs, Grm5
